1-methyl-3-phenylurea (cpd39190) in ModelSEED biochemistry

formula C8H10N2O, charge 0; SMILES CNC(=O)Nc1ccccc1; InChIKey SQBHGDSDVWCPHN-UHFFFAOYSA-N

Synonyms: N-methyl-N'-phenylurea; fenuron-monodemethyl

MetaCyc CPD-23279; ChEBI 157705

Formed in:
- O2 + 2 H+ + Fenuron + 2 reduced [2Fe-2S]-[ferredoxin] <=> H2O + Formaldehyde + 1-methyl-3-phenylurea + 2 oxidized [2Fe-2S]-[ferredoxin] (rxn55949)
- O2 + 2 H+ + Fenuron + 2 Reduced-ferredoxins <=> H2O + Formaldehyde + 2 Oxidized-ferredoxins + 1-methyl-3-phenylurea (rxn57271)